SUFU suppresses ferroptosis sensitivity in breast cancer cells via Hippo/YAP pathway
PMC9253713

Candidate Homo sapiens genes, from OCR of the figure and alias matching: MST1, LATS1, SUFU, ACSL4, NF2
